MNXR106468: reaction in the MetaNetX namespace

Reaction: Catalase (MNXM10894) = heme b (MNXM249)
Not balanced or not checked.

The same reaction in each source database:
- KEGG R00313: Heme <=> Catalase
